Relations of Homo sapiens IGHV3-38 in Comparative Toxicogenomics Database, through Pathway Commons

IGHV3-38 is affected by mancozeb [PMID 33396126].